MNXR206931: reaction in the MetaNetX namespace

Reaction: CMP (MNXM1103302) + GQ1balpha (MNXM1564002) = CMP-N-acetyl-beta-neuraminate (MNXM1103953) + GT1aalpha (MNXM1564005)
Not balanced or not checked.

The same reaction in each source database:
- VMH ST6GALNAC26: CMP-N-acetyl-beta-neuraminate(2-) + GT1aalpha => h + CMP + GQ1balpha
